Pathway figure: A simplified model for phyA (phytochrome A) signaling pathways
Paper: Phytochrome A-specific signaling in Arabidopsis thaliana. Stefan Kircher, et al. Plant Signal Behav. 2011 Nov 1;6(11):1714-1719. PMC3329343, F1
Text mining of the figure suggests these Homo sapiens genes: COP1, EID1, SFTPA1, DCD

Caption: A simplified model for phyA (phytochrome A) signaling pathways. After de novo synthesis in the cytosol, assembly of the chromophor and dimerization, light establishes a photoequilibrium (designated as λ) between Pr (red light absorbing form of phytochromes) and Pfr (far red light absorbing form of phytochromes). The Pfr form of phyA interacts with the transport helper proteins FHY1 (FARRED ELONGATED HYPOCOTYL 1) and FHL (FHY1-LIKE PROTEIN) and is imported into the nucleus by a piggyback mechanism. FHY1 and FHL can re-enter the cytosol and thus function as shuttle-proteins for phyA (see for details). Residual cytosolic phyA together with the blue light receptors PHOT1 and 2 (PHOTOTROPIC 1 and 2) trigger the phototropic response potentially via the PKS1 protein. In cytosol and nucleus phyA can become ubiquitinated in its Pfr form and is subsequently degraded, irrespective of its actual conformational state. Within the nucleus several phyA signal transduction pathways have been described. Phytochromes repress the (photomorphogenic repressor) COP1/SPA complex and thus enhance the nuclear accumulation of positive regulators such as HY5 (HYPOCOTYL 5), LAF1 (LONG AFTER FAR RED LIGHT1) and HFR1 (LONG HYPOCOTYL IN FAR RED 1). HY5 directly targets a number of genes important for photomorphogenesis. A second branch is that of the PIFs (PHYTOCHROME INTERACTING FACTORs), negative regulators of photomorphogenesis. Pfr induces the rapid degradation of these bHLH factors. A third pathway nearly exclusively responsible for the HIR (HIGH IRRADIANCE RESPONSE) includes the F-Box-protein EID1 (EMPFINDLICHER IM DUNKELROTEN LICHT 1). This protein targets a still unknown component of the phyA signaling network for degradation and functions as a repressor of phyA signaling. Not shown are the proposed effects on signaling of hypo- and hyperphosporylated forms of phyA.
